Pathway figure: Fabry Disease: The Current Treatment Landscape
Paper: Fabry Disease: The Current Treatment Landscape. Malte Lenders, et al. Drugs. 2021;81(6):635-645. PMC8102455, F2
Text mining of the figure suggests these Homo sapiens genes: GLB1, B4GALT6, A4GALT, GLA, HEXA, B3GALNT1
Text mining of the figure suggests these Mus musculus genes: Glb1, B4galt6, A4galt, Gla, Hexa, B3galnt1

Caption: Overview of the ceramide pathway and therapeutic targets of Fabry disease-specific approved and future treatments. AGAL/GLA α-galactosidase A, loss of function results in Fabry disease, A4GALT α-1,4-galactosyltransferase, B3GALNT1 β-1,3-N-acetylgalactosaminyltransferase 1, B4GALT6 β-1,4-galactosyltransferase 6, GBA glucosylceramidase beta, loss of function results in Gaucher disease, GCS glucosylceramide synthase, GLB1 galactosidase-beta 1, loss of function results in GM1 gangliosidosis, HEXA hexosaminidase-subunit alpha, loss of function results in GM2 gangliosidosis
